NAT10
Organism: Homo sapiens
Identifier: Q9H0A0
Protein name: RNA cytidine acetyltransferase

Regulation collected from pathway and interaction resources:
MORC2 (ATPase MORC2) activates NAT10 [SIGNOR; PMID 31616951]
MYC (Myc proto-oncogene protein) activates NAT10 [SPIKE; PMID 17093053]
HIF1A (Hypoxia-inducible factor 1-alpha) regulates transcription of NAT10 [HTRIdb, JASPAR, PAZAR, DoRothEA confidence C; PMID 19828020]
MYC (Myc proto-oncogene protein) induces transcription of NAT10 [DoRothEA-A, ENCODE-proximal, HOCOMOCO, HTRI, HTRIdb, RegNetwork, TRED, DoRothEA confidence A; PMID 12747840]
Binding partners, no direction known: THUMPD1 [BioGRID, HINT, IntAct; PMID 25653167, 33961781]

Intercellular roles and location: intracellular, ligand, transmembrane